Polychlorinated Biphenyls
Oreochromis niloticus, Comparative Toxicogenomics Database, MeSH D011078

Interactions in context:
- [Hexachlorobenzene co-treated with Hexachlorocyclohexane co-treated with Polychlorinated Biphenyls co-treated with 2,4-dichlorophenol co-treated with 2,4,6-trichlorophenol] results in increased expression of CYP1A protein (PMID 16152969)
